Organism: Homo sapiens
Source: CollecTRI2
Regulator class: DNA-binding transcription factor
Content: signed links from curated resources and from text mining of abstracts (ExTRI2); counts in brackets are statements of an increase or a decrease

Activated targets (12):
- SPRR1A (small proline rich protein 1A): ExTRI2; PMID 29113187
- FLG (filaggrin): ExTRI2; PMID 22364861, 22936986
- DSG1 (desmoglein 1): ExTRI2; PMID 22936986
- PDGFB (platelet derived growth factor subunit B): ExTRI2; PMID 29890464
- EMP1 (epithelial membrane protein 1): ExTRI2; PMID 29416636
- CALML5 (calmodulin like 5): ExTRI2 (2 up, 0 down); PMID 33997976, 26545810
- KLF4 (KLF transcription factor 4): ExTRI2; PMID 29113187, 22364861
- LCE3A (late cornified envelope 3A): ExTRI2; PMID 29113187
- EGLN1 (egl-9 family hypoxia inducible factor 1): ExTRI2; PMID 29890464
- CDKN1A (cyclin dependent kinase inhibitor 1A): ExTRI2; PMID 29416636
- SPINK5 (serine peptidase inhibitor Kazal type 5): ExTRI2; PMID 22364861, 22936986
- ALOX12B (arachidonate 12-lipoxygenase, 12R type): ExTRI2; PMID 22936986

Repressed targets (33):
- ANG (angiogenin): ExTRI2; PMID 29890464
- ATF4 (activating transcription factor 4): ExTRI2; PMID 29416636
- BCL2 (BCL2 apoptosis regulator): ExTRI2; PMID 33185885
- CCNB1 (cyclin B1): ExTRI2; PMID 29113187
- CCND1 (cyclin D1): ExTRI2 (0 up, 2 down); PMID 33185885, 29416636
- CD44 (CD44 molecule (IN blood group)): ExTRI2; PMID 29890464
- CDH2 (cadherin 2): ExTRI2; PMID 29113187
- CTNNAL1 (catenin alpha like 1): ExTRI2 (1 up, 2 down); PMID 32313225, 33298895
- CTNNB1 (catenin beta 1): ExTRI2; PMID 33185885
- DANCR (differentiation antagonizing non-protein coding RNA): ExTRI2; PMID 32341351
- EED (embryonic ectoderm development): ExTRI2; PMID 34868365
- EZH2 (enhancer of zeste 2 polycomb repressive complex 2 subunit): ExTRI2; PMID 34868365
- FGF14 (fibroblast growth factor 14): ExTRI2; PMID 30518868
- FOSL1 (FOS like 1, AP-1 transcription factor subunit): ExTRI2; PMID 29416636
- FOXC1 (forkhead box C1): ExTRI2; PMID 27907090
- HMOX1 (heme oxygenase 1): ExTRI2; PMID 29416636
- ITGA5 (integrin subunit alpha 5): ExTRI2; PMID 29890464
- ITGB1 (integrin subunit beta 1): ExTRI2; PMID 29890464
- KDR (kinase insert domain receptor): ExTRI2; PMID 32924793
- LAMB3 (laminin subunit beta 3): ExTRI2 (1 up, 2 down); PMID 32313225, 33298895
- LAMC2 (laminin subunit gamma 2): ExTRI2; PMID 27819679
- MMP2 (matrix metallopeptidase 2): ExTRI2; PMID 33185885
- MMP28 (matrix metallopeptidase 28): ExTRI2; PMID 29113187
- MMP9 (matrix metallopeptidase 9): ExTRI2; PMID 33185885
- MYC (MYC proto-oncogene, bHLH transcription factor): ExTRI2; PMID 33185885
- RAC1 (Rac family small GTPase 1): ExTRI2; PMID 33298895
- RGS5 (regulator of G protein signaling 5): ExTRI2; PMID 29890464
- SNAI1 (snail family transcriptional repressor 1): ExTRI2, GOA (0 up, 5 down); PMID 32042337
- SQSTM1 (sequestosome 1): ExTRI2; PMID 29416636
- SUZ12 (SUZ12 polycomb repressive complex 2 subunit): ExTRI2; PMID 34868365
- TNF (tumor necrosis factor): ExTRI2; PMID 29416636
- TNFSF10 (TNF superfamily member 10): ExTRI2; PMID 29416636
- VEGFA (vascular endothelial growth factor A): ExTRI2; PMID 29890464

Targets with no sign in the literature, given a negative sign by the database's default rules (4):
- ALOXE3 (arachidonate epidermal lipoxygenase 3): ExTRI2; PMID 22364861
- HOPX (HOP homeobox): ExTRI2; PMID 30959041
- LCE3B (late cornified envelope 3B): ExTRI2; PMID 22364861
- MPZL3 (myelin protein zero like 3): ExTRI2; PMID 26609959

Regulator: ZNF750 (zinc finger protein 750)
